Pathway figure: BMolecular Pathways: Novel Approaches for Improved Therapeutic Targeting of Hedgehog Signaling in Cancer Stem Cells
Paper: PMC4316382
Candidate Homo sapiens genes, from OCR of the figure and alias matching: SMO, ECT2, HHAT, SOX2, MMP10
